Pathway figure: Oxidative stress initiates a cascade of reactions leading to cell death via one or more sequences of molecular events
Paper: Mechanisms of Noise-Induced Hearing Loss Indicate Multiple Methods of Prevention. Colleen G. Le Prell, et al. Hear Res. ;226(1-2):22-43. PMC1995566, Figure 7
Automatic matches of the figure's words to Homo sapiens gene names (unchecked): BAD, BID, CASP3, CASP9, ENDOG

Caption: Oxidative stress initiates a cascade of reactions leading to cell death via one or more sequences of molecular events. First, calcium-dependant calcineurin/calpain activation can initiate downstream events including dephosphorylation of NFAT and activation of BAD, release of cytochrome c, activation of caspases 9 and 3, and cell death. Second, a caspase-2 dependant pathway to cell death can be triggered by DNA damage. Third, caspase-independent pathways to cell death include release of AIF and EndoG from the mitochondria. Translocation to the cell nucleus results in chromatin condensation and high-molecular mass-chromatin fragments. Fourth, receptor-mediated cell death begins with ligation of death receptors, death inducible signaling complex is formed, which activates pro-caspase-8. Caspase-8 can activate caspase-3, leading to cell death, or cleave Bid, which results in translocation and insertion of Bax and/or Bak into the mitrochondrial membrane and release of cytochrome c, activation of caspases 9 and 3, and cell death. The caspase-2 dependent pathway differs from the caspase-8 and caspase-9 dependent pathways in that pro-caspase-2 is activated by DNA damage. Different cell types vary in the extent to which apoptotic cell death depends on the activation of caspase-2 (; ), and a specific role for caspase-2 in apoptotic cell death in the inner ear has not been described to date.
